Pathway figure: Networks predicted by Ingenuity Pathway Analysis in Cmah-null mice
Paper: CMP-Neu5Ac Hydroxylase Null Mice as a Model for Studying Metabolic Disorders Caused by the Evolutionary Loss of Neu5Gc in Humans. Deug-Nam Kwon, et al. Biomed Res Int. 2015;2015:830315. PMC4629002, F4
Possible Homo sapiens genes, matched automatically to the figure's text: PPARA, CBS, CEND1, AQP8, EGR1, GSTP1, HAMP, LPL, NDRG1, NAT8, SELENBP1, PER2, RORC, THRSP, ACAA1, ANGPTL4, ACOX1, CSRP3, ALAS2, AACS, CUX2, DDX3Y, LIPE, H6PD, EHHADH, LEP, ELOVL6, FMO5, HSD3B7, MEDAG, PARP2, MED13, PPARG, RXRG, STAT5B, VAMP7, TKT, ASNS, ASL, CRELD2, HBA2, GCK, HLA-B, HBA1, FBXO2, IGF1R, G0S2, IVNS1ABP, ITCH, INPPL1, MT1H, IKBKB, STAT5A, NSDHL, RBP1, RGS16, SPON2, USP2, FKBP5, CXCR2, BTG2, AHR, APOE, AIP, HSPA8, HSF2, GNAT1, FMO3, HSP90AA1, HSP90AB1, NT5E, RHO, HSPH1, IGFBP2, SOD1, TP53, TXNRD1, TFRC, SGK1, STIM1, SERPINA12, STIP1

Caption: Networks predicted by Ingenuity Pathway Analysis in Cmah-null mice. (a) Lipid metabolism, small molecule biochemistry, and endocrine system development and function. (b) Energy production, lipid metabolism, and small molecule biochemistry. (c) Hematological system development and function, tissue morphology, and inflammatory response. (d) Cell death and survival, embryonic development, and organ development, p < 0.05. Red and green denote upregulation and downregulation of genes, respectively. Solid lines and dotted lines indicate direct and indirect relationships, respectively. (e) List of genes involved in networks (a)–(d). This table includes their functions, molecules, score, and focus molecules. Red and blue indicate up- and downregulated genes, respectively, which are involved in the networks.
